Possible Homo sapiens genes, matched automatically to the figure's text: ETS1, IL1B, MT-CO2

Caption: Schematic representation of pro-inflammatory pathway induction by cAMP/PKA signaling in BSC-derived lesions. PGE2, prostaglandin E2; mPGES1, microsomal prostaglandin E synthase-1; COX2, cyclooxygenase-2; CREB, cAMP-responsive element-binding protein.
Paper: Protein kinase A regulates caspase-1 via Ets-1 in bone stromal cell-derived lesions: a link between cyclic AMP and pro-inflammatory pathways in osteoblast progenitors. Madson Q. Almeida, et al. Hum Mol Genet. 2011 Jan 1;20(1):165-175. PMC3000682, F7
Pathway figure: Pro-inflammatory pathway induction by cAMP/PKA signaling in BSC-derived lesions
